Myl12a
Organism: Mus musculus

Receptors in cell-cell communication lists:
1. Cd69 (Early activation antigen CD69): listed by ConnectomeDB2025; PMID 28783682